Geraniol degradation (pathway)

ModelSEED model template for mycobacteria. Each reaction is followed by the functional roles that bring it into a model.

3-Hydroxy-3-(4-methylpent-3-en-1-yl)glutaryl-CoA <=> H2O + Isohexenyl-glutaconyl-CoA (rxn02496; conditional)
ATP + CoA + Citronellate <=> PPi + AMP + Citronellyl-CoA (rxn07877; conditional)
3-Hydroxy-3-(4-methylpent-3-en-1-yl)glutaryl-CoA <=> Acetate + 7-Methyl-3-oxo-6-octenoyl-CoA (rxn07879; conditional)
CoA + 7-Methyl-3-oxo-6-octenoyl-CoA <=> Acetyl-CoA + 5-Methylhex-4-enoyl-CoA (rxn07880; conditional)
CoA + 5-Methyl-3-oxo-4-hexenoyl-CoA <=> Acetyl-CoA + Dimethylacryloyl-CoA (rxn07884; conditional)
FAD + 5-Methylhex-4-enoyl-CoA <=> FADH2 + (2E)-5-Methylhexa-2,4-dienoyl-CoA (rxn07881; conditional)
H2O + (2E)-5-Methylhexa-2,4-dienoyl-CoA <=> 3-Hydroxy-5-methylhex-4-enoyl-CoA (rxn07882; conditional)
NAD + 3-Hydroxy-5-methylhex-4-enoyl-CoA <=> NADH + H+ + 5-Methyl-3-oxo-4-hexenoyl-CoA (rxn07883; conditional)
  requires: 3-hydroxyacyl-CoA dehydrogenase (EC 1.1.1.35)
CoA + H+ + Geranic acid <=> H2O + trans-Geranyl-CoA (rxn07886; conditional)
trans-Geranyl-CoA <=> Geranoyl-CoA (rxn07887; conditional)